Target: GATA5
Organism: Homo sapiens
Identifier: Q9BWX5
Protein name: Transcription factor GATA-5

Regulation collected from pathway and interaction resources:
USF1 (Upstream stimulatory factor 1) induces transcription of GATA5 [ExTRI, JASPAR, SIGNOR, TRRUST, DoRothEA confidence A; PMID 22625849]
Binding partners, no direction known: HNF1A [HINT, HPRD; PMID 12011060, 14715527]

Intercellular roles and location: intracellular